Operon: sppA to yteJ operon
Species: Bacillus subtilis 168
Database: SubtiWiki

Genes in order:
1. sppA (BSU_29530): signal peptide protease
2. yteJ

Sigma factor: sigW
